Parkinson disease

Organism: multiple species (generic pathway)
Source: PANTHER Pathway P00049

Parkinson's disease is characterized neuropathologically by the death of dopaminergic cells in the substantia nigra and the accumulation of alpha-synuclein-positive Lewy bodies. Mutations in alpha-synuclein have been linked to Parkinson's disease, while mutations in parkin have been linked to juvenile-onset PD. Synuclein is a phosphoprotein that aggregates to form the backbone of Lewy bodies. Parkin is a ubiquitin E3 protein that assists in the ubiquitination and phosphorylation of multiple substrates.
Medline=11433374
Medline=11580890
Medline=12526767
Medline=12814656
Medline=12814657
Medline=12846976
Medline=12859888
Medline=12971891
Medline=14593166
PMID: 11433374
PMID: 11580890
PMID: 12526767
PMID: 12814656
PMID: 12814657
PMID: 12846976
PMID: 12859888
PMID: 12971891
PMID: 14593166

Steps (the source gives no order; links and order are inferred where one step's product is used by another):

1. Translation
Product: DAT {active}
Template: DAT (DNA)
Compartment: intracellular
Where:
  DAT (DNA): genes of PANTHER subfamilies PTHR11616:SF38
  DAT: family of Homo sapiens SLC6A3; Mus musculus Slc6a3; Rattus norvegicus Slc6a3
Next: step 5, step 2, step 3

2. Transport
Reaction: DA => DA [intracellular]
Positive regulators: DAT {active} [intracellular]
Next: step 8

3. State transition
Reaction: DAT {active} => Complex (DAT/O C342)
Compartment: intracellular
Positive regulators: ONOO-
Where:
  Complex (DAT/O C342) = complex of DAT, O C342

4. State transition
Reaction: MPTP => MPP+
Next: step 5

5. Transport
Reaction: MPP+ => MPP+ [intracellular]
Positive regulators: DAT {active} [intracellular]
Next: step 10, step 6

6. State transition
Reaction: Complex I {active} => Complex I
Compartment: mitochondrion
Catalyst: MPP+ [intracellular]
Where:
  Complex I: family of Homo sapiens NDUFV2; Anopheles gambiae 1269384; Bos taurus NDUFV2; Caenorhabditis briggsae A0AAE8ZWA9; Caenorhabditis elegans nduv-2; Deinococcus radiodurans R1 = ATCC 13939 = DSM 20539 DR_1501; Drosophila melanogaster ND-24L, ND-24; Escherichia coli K-12 nuoE; Mus musculus Ndufv2; Mycobacterium tuberculosis H37Rv nuoE; Neurospora crassa OR74A nuo-24; Pan troglodytes NDUFV2, H2RBN7; Pseudomonas aeruginosa PAO1 nuoE; Rattus norvegicus Ndufv2; Streptomyces coelicolor A3(2) nuoE; Thermotoga maritima MSB8 TM_0012, hydC; Yarrowia lipolytica CLIB122 YALI0_D00737g
Next: step 9, step 7

7. State transition
Reaction: O2 => ROS
Compartment: mitochondrion
Catalyst: Complex I
Next: step 8

8. State transition
Reaction: alpha-Synuclein => 8 alpha-Synuclein
Compartment: intracellular
Negative regulators: DA | beta-Synuclein | gamma-Synuclein | Hsp70 | Torsin A
Regulated by: ROS [mitochondrion] | Fatty acids | H2O2 [mitochondrion] | Iron [mitochondrion]
Where:
  alpha-Synuclein: family of Homo sapiens SNCA; Bos taurus SNCA; Mus musculus Snca; Pan troglodytes SNCA; Rattus norvegicus Snca
  alpha-Synuclein (as a complex) = complex of alpha-Synuclein
  beta-Synuclein: family of Homo sapiens SNCB; Bos taurus SNCB; Mus musculus Sncb; Pan troglodytes SNCB; Rattus norvegicus Sncb
  gamma-Synuclein: family of Homo sapiens SNCG; Bos taurus SNCG; Macaca mulatta SNCG; Mus musculus Sncg; Pan troglodytes SNCG; Rattus norvegicus Sncg; Xenopus tropicalis sncg
  Hsp70: family of Homo sapiens HSPA9, HSPA1B, HSPA6, HSPA1L, HSPA1A, HSPA5, HSPA8, HSPA2; Anopheles gambiae 1275756, AGAP004192, 5667627, AGAP010876, AGAP004581; Aquifex aeolicus VF5 dnaK; Arabidopsis thaliana HSP70-4, HSP70-5, BIP2, HSP70-18, BIP3, HSP70-9, HSP70-3, HSP70-1, HSP70-10, BIP1, HSP70-7; Aspergillus nidulans FGSC A4 ANIA_02062; Bacillus subtilis subsp. subtilis str. 168 dnaK; Bos taurus HSPA8, HSPA1A, HSPA9, HSPA1L, HSPA6; Bradyrhizobium diazoefficiens USDA 110 dnaK; Caenorhabditis briggsae A0AAE9D3B6, A0AAE9E132, A0AAE9JCL8, A0AAE9F128; Caenorhabditis elegans hsp-4, hsp-1, hsp-70, CELE_F44E5.4, hsp-6, hsp-3; Candida albicans SC5314 SSB1, HSP70; Canis lupus familiaris HSPA2, LOC474850, HSPA5; Chlamydia trachomatis D/UW-3/CX dnaK; Chlamydomonas reinhardtii CHLRE_06g250100v5, CHLRE_08g372100v5; Danio rerio hspa8, hsp70l, mcm5, hspa8b, hspa5, hsc70, hsp70.3; Deinococcus radiodurans R1 = ATCC 13939 = DSM 20539 dnaK; Dictyostelium discoideum hspB, bip2; Dictyostelium purpureum DICPUDRAFT_49867; Drosophila melanogaster Hsc70-4, Hsp68, Hsc70-1, Hsp70Aa, Hsc70-5, Hsc70-2, Hsp70Bbb, Hsp70Ba, Hsc70-3; Entamoeba histolytica HM-1:IMSS EHI_052860, EHI_199590; Eremothecium gossypii ATCC 10895 SSB1; Escherichia coli K-12 dnaK; Fusobacterium nucleatum subsp. nucleatum ATCC 25586 dnaK; Gallus gallus HSPA9, HSPA5; Giardia lamblia ATCC 50803 GL50803_0088765; Halobacterium salinarum NRC-1 dnaK; Leishmania major HSP70.4, LMJF_30_2470, LMJF_30_2460, LMJF_28_2770, LMJF_30_2490, LMJF_30_2550, LMJF_28_1200; Leptospira interrogans serovar Lai str. 56601 dnaK; Macaca mulatta HSPA8, HSPA1L, HSPA5, LOC709412, HSPA9; Methanosarcina acetivorans C2A dnaK; Monodelphis domestica A0A5F8HEW5, HSPA5, HSPA9, F6XFE0, F6V652; Mus musculus Hspa1l, Hspa8, Hspa5, Hspa9, Hspa2, Hspa1b, Hspa1a; Mycobacterium tuberculosis H37Rv dnaK; Neurospora crassa OR74A hsps-1, grp78; Ornithorhynchus anatinus HSPA5, HSPA2; Oryza sativa Japonica Group Os11g0703900, Os05g0460000, BIP2, Os03g0276500, Os01g0840100, BIP1, Os03g0821100; Pan troglodytes HSPA1B, HSPA9, HSPA8, HSPA5, HSPA1L; Physcomitrium patens LOC112284429, LOC112288867, LOC112279602, LOC112288678, LOC112284680; Plasmodium falciparum 3D7 PF3D7_0917900, PF3D7_0818900, PF3D7_1134000; Pristionchus pacificus WBGene00094756; Pseudomonas aeruginosa PAO1 dnaK; Rattus norvegicus Hspa9, Hspa1a, Hspa5, Hspa8, Hspa2; Saccharomyces cerevisiae S288C SSB2, SSA4, ECM10, KAR2, SSA3, SSA2, SSA1, SSC1, SSB1; Schizosaccharomyces pombe 972h- ssa1, sks2, ssc1, bip1, ssa2; Streptomyces coelicolor A3(2) dnaK; Synechocystis sp. PCC 6803 substr. Kazusa dnaK2, dnaK1, dnaK3; Thalassiosira pseudonana hsp70_4; Thermotoga maritima MSB8 dnaK; Trichomonas vaginalis G3 TVAG_161100, TVAG_184320, TVAG_044510, TVAG_300470, TVAG_137250, TVAG_151220, TVAG_237140, TVAG_340390, TVAG_163000, TVAG_206270; Trypanosoma brucei brucei TREU927 Tb11.01.3110, Tb11.01.3080, Tb06.4F7.670, Tb11.02.5450; Yarrowia lipolytica CLIB122 KAR2
  Torsin A: family of Homo sapiens TOR2A, TOR1A; Caenorhabditis elegans tor-1, tor-2; Canis lupus familiaris TOR1A; Macaca mulatta TOR2A; Monodelphis domestica TOR1A; Mus musculus Tor1a, Tor2a; Pan troglodytes TOR2A; Rattus norvegicus Tor1a, Tor2a

9. State transition
Reaction: O2 => H2O2
Compartment: mitochondrion
Catalyst: Complex I

10. State transition
Reaction: alpha-Synuclein => Complex (N Y125/alpha-Synuclein)
Compartment: intracellular
Regulated by: MPP+
Where:
  Complex (N Y125/alpha-Synuclein) = complex of alpha-Synuclein, N Y125

11. State transition
Reaction: alpha-Synuclein => Complex (O-glyc/alpha-Synuclein)
Compartment: intracellular
Where:
  Complex (O-glyc/alpha-Synuclein) = complex of O-glyc, alpha-Synuclein
Next: step 12

12. Heterodimer association
Reaction: Complex (O-glyc/alpha-Synuclein) + Parkin => Complex (O-glyc/alpha-Synuclein/ Parkin)
Compartment: intracellular
Where:
  Parkin: family of Homo sapiens PRKN; Macaca mulatta PRKN; Mus musculus Prkn; Pan troglodytes PRKN
  Complex (O-glyc/alpha-Synuclein/ Parkin) = complex of alpha-Synuclein, Parkin, O-glyc
Next: step 13

13. State transition
Reaction: Ub + Complex (O-glyc/alpha-Synuclein/ Parkin) => Complex (O-glyc/alpha-Synuclein/ Parkin)
Compartment: intracellular
Catalyst: UbcH8 | UbcH7
Where:
  UbcH8: family of Homo sapiens UBE2L6; Anopheles gambiae 1272856; Caenorhabditis briggsae A0AAE9DCI9; Caenorhabditis elegans ubc-18; Drosophila melanogaster Ubc10, Ubc84D; Mus musculus Ube2l6; Pan troglodytes UBE2L6
  UbcH7: family of Homo sapiens UBE2L3; Bos taurus UBE2L3; Canis lupus familiaris UBE2L3; Danio rerio ube2l3a; Macaca mulatta UBE2L5; Mus musculus Ube2l3; Pan troglodytes H2Q7D5; Xenopus tropicalis ube2l3
Next: step 14

14. State transition
Reaction: Complex (O-glyc/alpha-Synuclein/ Parkin) => (degraded)
Compartment: intracellular
Catalyst: Complex (19S proteasome/20S proteasome)
Where:
  Complex (19S proteasome/20S proteasome) = complex of 20S proteasome {active}, 19S proteasome {active}
  20S proteasome: family of Homo sapiens PSMA1, PSMB3, PSMA3, PSMA7, PSMB7, PSMA2, PSMB10, PSMA8, PSMA4, PSMB1, PSMA5, PSMA6; Anopheles gambiae 1281126, AGAP011444, 1278761, 1281478, 1276122, 1278270, 1275771, AGAP008816, 1279677; Arabidopsis thaliana PBC2, PAE1, PBB1, PAF1, PBG1, PAD2, PAC1, PAA2, PAB1, PAG1, PAB2, PBB2; Bos taurus PSMA6, PSMA7, PSMA3, PSMB3, PSMA4, PSMA2, PSMA8, PSMB7, PSMA5, PSMA1, PSMB1; Caenorhabditis briggsae A0AAE9E3P3, A0AAE9DLR9, A0AAE9A5X0, A0AAE9F7M0; Caenorhabditis elegans pas-5, pas-4, pas-2, pas-6, pas-1, pbs-2, pbs-3; Canis lupus familiaris PSMB3, PSMA3, A0A8I3PX29, LOC100686569, PSMB7, PSMA8; Ciona intestinalis zeta; Danio rerio psmb3, psma4, psmb13a, psmb1, psmb7, psma1, psma2a, psma6a, psma8, psma5, psma6l; Dictyostelium discoideum psmA3, psmA1, psmA4, psmA7; Dictyostelium purpureum DICPUDRAFT_48337, DICPUDRAFT_52118, DICPUDRAFT_92891; Drosophila melanogaster Prosalpha1, Prosbeta3, Prosalpha4, Prosbeta7, Prosalpha3T, Prosalpha6T, Prosalpha4T1, Prosalpha5, Prosbeta2R1, Prosalpha2, Prosbeta2, Prosalpha3, Prosalpha7, Prosalpha6, Prosalpha4T2; Entamoeba histolytica HM-1:IMSS EHI_004760; Gallus gallus RCJMB04_6b22, PSMA1; Giardia lamblia ATCC 50803 GL50803_0014497; Leishmania major LMJF_35_4850, LMJF_21_1700, LMJF_21_1830; Macaca mulatta PSMA2, PSMB1, PSMA5, PSMA3, PSMA6; Monodelphis domestica PSMB7, PSMB1, PSMA5, PSMA1, PSMA7, PSMA6, PSMB3, PSMA3; Mus musculus Psmb10, Psma4, Psma8, Psma3, Psma2, Psmb3, Psma1, Psma7, Psma6, Psmb1, Psma5, Psmb7; Neurospora crassa OR74A pca-2; Ornithorhynchus anatinus PSMA1, PSMA4, PSMA5, PSMA6; Oryza sativa Japonica Group PAA1, PAD1, A0A0P0WIT0, Os02g0634900, PAE1, Os02g0182500, PAB1, PAG1, Os06g0167600, PAF1, PAC1A; Pan troglodytes PSMA3, PSMB1, PSMA6, PSMB10, PSMA7, PSMB7, PSMA4, PSMA8, PSMA2, PSMA1; Plasmodium falciparum 3D7 Q7K6A9; Rattus norvegicus Psma6, Psmb10, Psmb1, Psma4, Psma7, Psma3, Psma5, Psmb3l2, Psmb7, Psma1, Psmb3; Saccharomyces cerevisiae S288C PUP2, PRE6, SCL1, PRE8, PUP1, PUP3, PRE5, PRE9, PRE10; Schizosaccharomyces pombe 972h- pup2, SPAC13C5.01c, SPAC6G10.04c, pre6, pre10, SPBC577.10, SPBC646.16, pup1, pre8, pup3; Trypanosoma brucei brucei TREU927 Tb10.70.0850, Tb10.100.0170, Tb11.02.4870, Tb07.26A24.1040, Tb10.100.0120, Tb11.02.5170, Tb03.27F10.710, Tb04.5D20.530, Tb09.211.2590
  19S proteasome: family of Saccharomyces cerevisiae S288C RPN9; Schizosaccharomyces pombe 972h- rpn9

15. Heterodimer association
Reaction: Parkin [intracellular] + Pael-R [endoplasmic reticulum] => Complex (Parkin/Pael-R) [endoplasmic reticulum]
Where:
  Pael-R: family of Homo sapiens GPR37L1, GPR37; Macaca mulatta GPR37L1, GPR37; Mus musculus Gpr37, Gpr37l1; Pan troglodytes GPR37L1, GPR37; Rattus norvegicus Gpr37, Gpr37l1
  Complex (Parkin/Pael-R) = complex of Parkin, Pael-R
Next: step 16

16. State transition
Reaction: Ub [intracellular] + Complex (Parkin/Pael-R) [endoplasmic reticulum] => Complex (Parkin/Pael-R) [intracellular]
Catalyst: Ubc6 [intracellular] | CHIP [intracellular] | Ubc7 [intracellular]
Negative regulators: Hsp70 [intracellular]
Where:
  Ubc6: family of Homo sapiens UBE2J2; Anopheles gambiae 1276625; Bos taurus UBE2J2; Drosophila melanogaster CG5823; Gallus gallus UBE2J2; Monodelphis domestica UBE2J2; Mus musculus Ube2j2; Ornithorhynchus anatinus UBE2J2; Rattus norvegicus Ube2j2
  CHIP: family of Homo sapiens STUB1; Bos taurus STUB1; Caenorhabditis elegans chn-1; Drosophila melanogaster STUB1; Monodelphis domestica STUB1; Mus musculus Stub1; Pan troglodytes STUB1; Rattus norvegicus Stub1
  Ubc7: family of Anopheles gambiae 1269385; Drosophila melanogaster Ubc7
Next: step 17

17. State transition
Reaction: Complex (Parkin/Pael-R) => (degraded)
Compartment: intracellular
Catalyst: Complex (19S proteasome/20S proteasome)

18. Heterodimer association
Reaction: CDCrel-1 + Parkin => Complex (CDCrel-1/Parkin)
Compartment: intracellular
Where:
  CDCrel-1: family of Homo sapiens SEPTIN2, SEPTIN5, SEPTIN4, SEPTIN1; Anopheles gambiae 1273316; Bos taurus SEPTIN2, SEPTIN1, SEPTIN4, SEPTIN5; Canis lupus familiaris SEPTIN5, LOC119868838; Drosophila melanogaster Septin1, Septin4; Macaca mulatta SEPTIN2, SEPTIN4; Monodelphis domestica F6YUL8; Mus musculus Septin4, Septin5, Septin2, Septin1; Ornithorhynchus anatinus SEPTIN2; Pan troglodytes SEPTIN1, SEPTIN2, SEPTIN5; Rattus norvegicus Septin2, Septin1; Xenopus tropicalis septin2
  Complex (CDCrel-1/Parkin) = complex of Parkin, CDCrel-1
Next: step 19

19. State transition
Reaction: Complex (CDCrel-1/Parkin) => Complex (CDCrel-1/Parkin)
Compartment: intracellular
Catalyst: UbcH7 | UbcH8
Next: step 20

20. State transition
Reaction: Complex (CDCrel-1/Parkin) => (degraded)
Compartment: intracellular
Catalyst: Complex (19S proteasome/20S proteasome)

21. Heterodimer association
Reaction: TH + Parkin => Complex (TH/Parkin)
Compartment: intracellular
Where:
  TH: family of Homo sapiens TH; Bos taurus TH; Macaca mulatta TH; Mus musculus Th; Pan troglodytes TH; Rattus norvegicus Th
  Complex (TH/Parkin) = complex of TH, Parkin
Next: step 22

22. State transition
Reaction: Ub + Complex (TH/Parkin) => Complex (TH/Parkin)
Compartment: intracellular
Catalyst: UbcH8 | UbcH7
Next: step 23

23. State transition
Reaction: Complex (TH/Parkin) => (degraded)
Compartment: intracellular
Catalyst: Complex (19S proteasome/20S proteasome)

24. State transition
Reaction: Cyclin E {active} => Cyclin E {active}
Compartment: intracellular
Catalyst: Complex (Cul-1/Parkin/ hSel10)
Where:
  Cyclin E: family of Homo sapiens CCNE2, CCNE1; Danio rerio ccne1; Gallus gallus CCNE1; Macaca mulatta CCNE1, CCNE2; Mus musculus Ccne2, Ccne1; Pan troglodytes CCNE1, CCNE2; Rattus norvegicus Ccne1, Ccne2; Xenopus tropicalis ccne1
  Complex (Cul-1/Parkin/ hSel10) = complex of Parkin, Cul-1, hSel10
  Cul-1: family of Homo sapiens CUL1; Aspergillus nidulans FGSC A4 ANIA_01019; Bos taurus CUL1; Canis lupus familiaris CUL1; Danio rerio cul1a, cul1b; Dictyostelium discoideum culA; Dictyostelium purpureum DICPUDRAFT_44981; Drosophila melanogaster Cul1; Macaca mulatta CUL1; Monodelphis domestica CUL1; Mus musculus Cul1; Ornithorhynchus anatinus CUL1; Pan troglodytes CUL1; Rattus norvegicus Cul1; Schizosaccharomyces pombe 972h- cul1
  hSel10: family of Homo sapiens FBXW11, FBXW7; Bos taurus FBXW11; Gallus gallus FBXW11; Macaca mulatta FBXW7, FBXW11; Monodelphis domestica FBXW11; Mus musculus Fbxw7, Fbxw11; Ornithorhynchus anatinus FBXW11; Pan troglodytes FBXW7, FBXW11; Rattus norvegicus Fbxw7, Fbxw11
Next: step 25

25. State transition
Reaction: Cyclin E {active} => (degraded)
Compartment: intracellular
Catalyst: Complex (19S proteasome/20S proteasome)

26. Dissociation
Reaction: Complex (19S proteasome/20S proteasome) => 19S proteasome + 20S proteasome
Compartment: intracellular
Catalyst: alpha-Synuclein
Next: step 27

27. Heterodimer association
Reaction: alpha-Synuclein + 19S proteasome => Complex (19S proteasome/alpha-Synuclein)
Compartment: intracellular
Where:
  Complex (19S proteasome/alpha-Synuclein) = complex of alpha-Synuclein, 19S proteasome

28. State transition
Reaction: Ub + Parkin => Complex (Synphilin/Parkin)
Compartment: intracellular
Catalyst: UbcH8 | UbcH7
Where:
  Complex (Synphilin/Parkin) = complex of Parkin, Synphilin
  Synphilin: family of Homo sapiens SNCAIP; Macaca mulatta SNCAIP; Mus musculus Sncaip; Rattus norvegicus Sncaip
Next: step 29

29. State transition
Reaction: Complex (Synphilin/Parkin) => (degraded)
Compartment: intracellular
Catalyst: Complex (19S proteasome/20S proteasome)

30. State transition
Reaction: alpha-Synuclein [synaptic vesicle] => alpha-Synuclein [intracellular]
Catalyst: Casein kinase II [intracellular] | Casein kinase I [intracellular] | GRK [intracellular]
Where:
  Casein kinase II: family of Homo sapiens CSNK2B, CSNK2A2, CSNK2A3; Anopheles gambiae 1276254; Arabidopsis thaliana CKB3, CKB4, CKA3, CKB1, CKB2, CKA4; Bos taurus CSNK2A2, CSNK2B, CSNK2A1; Caenorhabditis briggsae A0AAE9DXQ0; Caenorhabditis elegans kin-3, kin-10; Candida albicans SC5314 CKB1; Canis lupus familiaris CSNK2A1; Ciona intestinalis ck2a, ck2b; Danio rerio csnk2b, zgc:86598, csnk2a2a; Dictyostelium discoideum casK; Dictyostelium purpureum DICPUDRAFT_26270; Drosophila melanogaster CkIIbeta2, CkIIalpha, CkIIbeta; Gallus gallus CSNK2A1; Ixodes scapularis CkIIbeta; Leishmania major LMJF_35_1730; Macaca mulatta CSNK2A1, CSNK2A2; Monodelphis domestica CSNK2B, A0A5F8G710; Mus musculus Csnk2a2, Csnk2a1, Csnk2b; Nematostella vectensis NEMVEDRAFT_v1g245041; Neurospora crassa OR74A ckb-2, cka, ckb-1; Ornithorhynchus anatinus CSNK2A2; Oryza sativa Japonica Group Os07g0495100, Os03g0207300, Os10g0564900, Os07g0114400, Os03g0763000; Pan troglodytes CSNK2A1, CSNK2A2; Physcomitrium patens LOC112288852, LOC112290184, LOC112279065; Rattus norvegicus Csnk2a2, Csnk2b, Csnk2a1; Saccharomyces cerevisiae S288C CKA2, CKB1, CKB2; Schizosaccharomyces pombe 972h- ckb1, ckb2, cka1; Sclerotinia sclerotiorum 1980 UF-70 SS1G_12241; Trypanosoma brucei brucei TREU927 Tb09.211.4890; Xenopus tropicalis csnk2b; Yarrowia lipolytica CLIB122 YALI0_D16863g
  Casein kinase I: family of Homo sapiens CSNK1D, CSNK1A1L, CSNK1A1, CSNK1E, CSNK1G3, CSNK1G2; Arabidopsis thaliana CKL6, CKL3, PPK1, CKL8, At4g08800, PPK3, CKL12, CKL7, CKL4, CKL10, CKL13, CKL5, CKL2; Bos taurus CSNK1B, CSNK1D, CSNK1G2, CSNK1A1; Caenorhabditis briggsae A0AAE9JM70, A0AAE9ENW4; Caenorhabditis elegans spe-6, csnk-1, ttbk-7, kin-19; Canis lupus familiaris CSNK1D; Chlamydomonas reinhardtii CHLRE_06g281100v5; Danio rerio csnk1db, csnk1a1, csnk1da; Drosophila melanogaster CG9962, dco, CG2577, CG7094, CG12147, CkIalpha; Gallus gallus CSNK1D, CSNK1A1; Leishmania major LMJF_35_1010, LMJF_35_1000, LMJF_04_1210; Macaca mulatta CSNK1A1, CSNK1A1L, CSNK1G3; Monodelphis domestica CSNK1A1, F7C1G3; Mus musculus Csnk1a1, Csnk1d, Csnk1e, Csnk1g2, Csnk1g3; Nematostella vectensis NEMVEDRAFT_v1g161273; Ornithorhynchus anatinus CSNK1D; Oryza sativa Japonica Group Os01g0570500, Os01g0772600, Os01g0198200; Pan troglodytes CSNK1A1, CSNK1G3, CSNK1E, CSNK1A1L, CSNK1D; Plasmodium falciparum 3D7 CK1; Pristionchus pacificus WBGene00115054; Rattus norvegicus Csnk1a1, Csnk1g2, Csnk1d, Csnk1e, Csnk1g3, Csnk1g1; Saccharomyces cerevisiae S288C YCK2, YCK3, HRR25; Schizosaccharomyces pombe 972h- hhp1, cki2, cki3, cki1, hhp2; Xenopus tropicalis csnk1d
  GRK: family of Homo sapiens GRK2, GRK3; Bos taurus GRK3, GRK2; Caenorhabditis elegans grk-2; Canis lupus familiaris GRK2; Danio rerio grk3; Drosophila melanogaster Gprk1; Macaca mulatta GRK2, GRK3; Monodelphis domestica A0A5F8GHL2; Mus musculus Grk2, Grk3; Pan troglodytes GRK2, GRK3; Rattus norvegicus Grk2
Next: step 31

31. State transition
Reaction: alpha-Synuclein => 8 alpha-Synuclein
Compartment: intracellular

32. State transition
Reaction: alpha-Synuclein => alpha-Synuclein
Compartment: intracellular
Negative regulators: UCH-L1
Where:
  UCH-L1: family of Homo sapiens UCHL1; Macaca mulatta UCHL1; Mus musculus Uchl1; Rattus norvegicus Uchl1
Next: step 33

33. State transition
Reaction: alpha-Synuclein => alpha-Synuclein
Compartment: intracellular
Catalyst: UCH-L1

34. State transition
Reaction: SAPK {active} => SAPK
Compartment: intracellular
Catalyst: alpha-Synuclein
Where:
  SAPK: family of Homo sapiens MAPK9, MAPK12, MAPK8, MAPK10; Aspergillus nidulans FGSC A4 hog1; Bos taurus MAPK10; Caenorhabditis briggsae A0AAE9EUM1; Caenorhabditis elegans jnk-1; Canis lupus familiaris MAPK10, MAPK9, MAPK12; Danio rerio mapk8b, mapk10; Drosophila melanogaster bsk; Gallus gallus MAPK8, MAPK9, MAPK10; Macaca mulatta MAPK12, MAPK8, MAPK10; Monodelphis domestica MAPK9; Mus musculus Mapk12, Mapk10, Mapk8, Mapk9; Ornithorhynchus anatinus MAPK9; Pan troglodytes MAPK8, MAPK9; Rattus norvegicus Mapk9, Mapk10, Mapk12

35. Transcription
Product: DAT (RNA)
Template: DAT (DNA)
Compartment: intracellular
Positive regulators: alpha-Synuclein

36. State transition
Reaction: alpha-Synuclein => (degraded)
Compartment: intracellular
Catalyst: Complex (19S proteasome/20S proteasome)

37. Heterodimer association
Reaction: CDCrel-1 [intracellular] + Syntaxin [synaptic vesicle] => Complex (CDCrel-1/Syntaxin) [synaptic vesicle]
Where:
  Syntaxin: family of Homo sapiens STX7, STX12; Arabidopsis thaliana SYP24, SYP22, SYP21, SYP23; Bos taurus STX12, STX7; Caenorhabditis briggsae A0AAE9DWF3; Caenorhabditis elegans syx-7; Macaca mulatta STX12, STX7; Monodelphis domestica STX7; Mus musculus Stx7, Stx12; Ornithorhynchus anatinus STX7; Oryza sativa Japonica Group Os01g0254900; Pan troglodytes STX7, STX12; Rattus norvegicus Stx7, Stx12
  Complex (CDCrel-1/Syntaxin) = complex of CDCrel-1, Syntaxin

38. State transition
Reaction: p38 MAPK {active} => p38 MAPK
Compartment: intracellular
Catalyst: alpha-Synuclein
Where:
  p38 MAPK: family of Homo sapiens MAPK14; Bos taurus MAPK14; Canis lupus familiaris MAPK14; Danio rerio mapk14b; Drosophila melanogaster p38b; Macaca mulatta MAPK14; Monodelphis domestica MAPK14; Mus musculus Mapk14; Pan troglodytes MAPK14; Rattus norvegicus Mapk14

39. State transition
Reaction: ERK {active} => ERK
Compartment: intracellular
Catalyst: alpha-Synuclein
Where:
  ERK: family of Homo sapiens MAPK15, MAPK3, MAPK1, MAPK7; Arabidopsis thaliana MPK4, MPK15, MPK1, MPK18, MPK16, MPK8, MPK20, MPK13, MPK10, MPK11, MPK9, MPK3, MPK14, MPK6, MPK2, MPK7, MPK19; Aspergillus nidulans FGSC A4 mpkB; Bos taurus MAPK3, MAPK7; Caenorhabditis elegans mapk-15, mpk-1; Candida albicans SC5314 CEK1; Canis lupus familiaris A0A8I3NHW4, MAPK1, MAPK7; Chlamydomonas reinhardtii CHLRE_01g010000v5; Danio rerio mapk3, mapk1; Dictyostelium discoideum erkB; Leishmania major LMPK; Macaca mulatta MAPK1, MAPK3, MAPK15, MAPK7; Monodelphis domestica MAPK3, MAPK1, F7E823; Mus musculus Mapk1, Mapk15, Mapk7, Mapk3; Mycosarcoma maydis UMAG_03305; Neurospora crassa OR74A mak-2; Oryza sativa Japonica Group MPK3, MPK4, MPK8, MPK5, MPK1; Pan troglodytes MAPK3, MAPK7, MAPK1; Parastagonospora nodorum SN15 A0A7U2HYS4; Rattus norvegicus Mapk7, Mapk1, Mapk3, Mapk15; Saccharomyces cerevisiae S288C KSS1, FUS3; Schizosaccharomyces pombe 972h- spk1; Sclerotinia sclerotiorum 1980 UF-70 SS1G_11866, SS1G_05445; Trypanosoma brucei brucei TREU927 Tb10.6k15.2790

40. Heterodimer association
Reaction: CASK + Parkin => Complex (CASK/Parkin)
Compartment: intracellular
Where:
  CASK: family of Homo sapiens CASK; Anopheles gambiae AGAP001683; Bos taurus CASK; Caenorhabditis elegans lin-2; Drosophila melanogaster CASK; Macaca mulatta CASK; Mus musculus Cask; Ornithorhynchus anatinus CASK; Pan troglodytes CASK; Rattus norvegicus Cask
  Complex (CASK/Parkin) = complex of CASK, Parkin

41. Heterodimer association
Reaction: alpha-Synuclein + Synphilin => Complex (Synphilin/alpha-Synuclein)
Compartment: intracellular
Where:
  Complex (Synphilin/alpha-Synuclein) = complex of Synphilin, alpha-Synuclein

42. Heterodimer association
Reaction: 14-3-3 + alpha-Synuclein => Complex (14-3-3/alpha-Synuclein)
Compartment: intracellular
Where:
  14-3-3: family of Homo sapiens YWHAE, SFN, YWHAB, YWHAG, YWHAQ, YWHAZ, YWHAH; Anopheles gambiae 1282015, 1269582; Arabidopsis thaliana GRF6, GRF10, GRF3, GRF5, GRF9, GRF11, GRF2, GRF8; Aspergillus nidulans FGSC A4 ANIA_04501; Bos taurus YWHAZ, YWHAB, YWHAE, YWHAQ, YWHAG; Caenorhabditis briggsae A0AAE8ZT94; Caenorhabditis elegans ftt-2, par-5; Candida albicans SC5314 BMH1; Canis lupus familiaris YWHAG; Chlamydomonas reinhardtii CHLRE_12g559250v5; Ciona intestinalis F6TNW3; Cryptococcus deneoformans JEC21 CNL03930; Danio rerio ywhae2, ywhaba, ywhag1, ywhag2, ywhae1; Dictyostelium discoideum fttB; Drosophila melanogaster 14-3-3epsilon, 14-3-3zeta; Entamoeba histolytica HM-1:IMSS EHI_098280, EHI_025360, EHI_006810; Eremothecium gossypii ATCC 10895 AGOS_AGR107C; Gallus gallus YWHAE, YWHAG, YWHAZ, YWHAH, YWHAB, YWHAQ; Ixodes scapularis 14-3-3epsilon; Macaca mulatta YWHAZ, SFN, YWHAQ, YWHAG; Monodelphis domestica YWHAH, F7FRT9, F6TA21, YWHAG, LOC130456421; Mus musculus Ywhaz, Ywhab, Ywhae, Sfn, Ywhaq, Ywhah, Ywhag; Mycosarcoma maydis UMAG_01366; Neurospora crassa OR74A nfh-2; Ornithorhynchus anatinus YWHAH, SFN, YWHAZ; Oryza sativa Japonica Group GF14C, GF14F, GF14B, GF14D, GF14G, GF14A; Pan troglodytes YWHAE, YWHAQ, YWHAB, YWHAG, SFN, YWHAH; Plasmodium falciparum 3D7 14-3-3I; Rattus norvegicus Ywhaz, Sfnl1, Ywhaq, Ywhah, Ywhag, Ywhae, Ywhab; Saccharomyces cerevisiae S288C BMH1, BMH2; Schizosaccharomyces pombe 972h- rad24, rad25; Xenopus tropicalis ywhaz, ywhag, ywhab
  Complex (14-3-3/alpha-Synuclein) = complex of alpha-Synuclein, 14-3-3

43. State transition
Reaction: alpha-Synuclein [synaptic vesicle] => alpha-Synuclein [intracellular]
Catalyst: Fyn kinase [intracellular] | Src kinase [intracellular]
Where:
  Fyn kinase: family of Homo sapiens FYN, FRK; Bos taurus FYN; Canis lupus familiaris FYN; Danio rerio fyna, fynb; Gallus gallus FYN; Macaca mulatta FYN; Monodelphis domestica A0A5F8GPV1; Mus musculus Fyn; Pan troglodytes FYN, FRK; Rattus norvegicus Fyn
  Src kinase: family of Homo sapiens LCK, FYN, HCK, SRC, YES1, FGR, CSK, FRK, BLK, LYN; Anopheles gambiae AGAP006510; Bos taurus LCK, LYN, CSK, FGR, SRC, FYN; Canis lupus familiaris FYN, YES1, CSK, SRC; Danio rerio fynb, fyna; Drosophila melanogaster Src42A, Src64B; Gallus gallus SRC, YES1, FYN; Macaca mulatta FYN, FGR, YES1, HCK, BLK, CSK; Monodelphis domestica A0A5F8GPV1, LOC100020341, SRC, CSK; Mus musculus Blk, Fyn, Hck, Frk, Lyn, Src, Csk, Fgr, Lck, Yes1; Ornithorhynchus anatinus LYN; Pan troglodytes SRC, HCK, FRK, CSK, FYN, YES1, LYN, FGR; Rattus norvegicus Src, Yes1, Csk, Fgr, Lck, Hck, Blk, Fyn, Lyn; Strongylocentrotus purpuratus GeneID_373472; Xenopus tropicalis csk

44. State transition
Reaction: Elk-1 {active} => Elk-1
Compartment: intracellular
Catalyst: alpha-Synuclein
Where:
  Elk-1: family of Homo sapiens ELK1; Mus musculus Elk1; Rattus norvegicus Elk1; Strongylocentrotus purpuratus GeneID_373486

45. State transition
Reaction: L-tyrosine => L-DOPA
Compartment: intracellular
Catalyst: TH
Negative regulators: alpha-Synuclein

46. State transition
Reaction: PLD2 {active} => PLD2
Compartment: intracellular
Catalyst: alpha-Synuclein
Where:
  PLD2: family of Homo sapiens PLD2; Bos taurus PLD2; Macaca mulatta PLD2; Mus musculus Pld2; Pan troglodytes PLD2; Rattus norvegicus Pld2

47. Heterodimer association
Reaction: Synphilin + Parkin => Complex (Synphilin/Parkin)
Compartment: intracellular

Genes (88): BLK, CASK, CCNE1, CCNE2, CSK, CSNK1A1, CSNK1A1L, CSNK1D, CSNK1E, CSNK1G2, CSNK1G3, CSNK2A2, CSNK2A3, CSNK2B, CUL1, ELK1, FBXW11, FBXW7, FGR, FRK, FYN, GPR37, GPR37L1, GRK2, GRK3, HCK, HSPA1A, HSPA1B, HSPA1L, HSPA2, HSPA5, HSPA6, HSPA8, HSPA9, LCK, LYN, MAPK1, MAPK10, MAPK12, MAPK14, MAPK15, MAPK3, MAPK7, MAPK8, MAPK9, NDUFV2, PLD2, PRKN, PSMA1, PSMA2, PSMA3, PSMA4, PSMA5, PSMA6, PSMA7, PSMA8, PSMB1, PSMB10, PSMB3, PSMB7, SEPTIN1, SEPTIN2, SEPTIN4, SEPTIN5, SFN, SLC6A3, SNCA, SNCAIP, SNCB, SNCG, SRC, STUB1, STX12, STX7, TH, TOR1A, TOR2A, UBE2J2, UBE2L3, UBE2L6, UCHL1, YES1, YWHAB, YWHAE, YWHAG, YWHAH, YWHAQ, YWHAZ